Compound: Maprotiline
KEGG compound C07107

## Properties
Formula: C20H23N
Exact mass: 277.1831
Mol weight: 277.40

## Comment
Same as: D02566

## Cross-references
CAS: 10262-69-8
PubChem: 9318
PDB-CCD: A1LX3[PDBj]
NIKKAJI: J9.818C
